Organism: Shewanellaceae
Source: RegPrecise 3
Regulator type: Transcription factor
Regulation mode: repressor (activator)
Genomes: Shewanella sp MR-4 (7 genes); Shewanella sp MR-7 (7 genes); Shewanella sp ANA-3 (7 genes); Shewanella oneidensis MR-1 (7 genes); Shewanella piezotolerans WP3 (7 genes); Shewanella denitrificans OS217 (6 genes); Shewanella frigidimarina NCIMB 400 (6 genes); Shewanella putrefaciens CN-32 (7 genes); Shewanella loihica PV-4 (7 genes); Shewanella baltica OS155 (7 genes); Shewanella amazonensis SB2B (7 genes); Shewanella sp W3-18-1 (7 genes); Shewanella woodyi ATCC 51908 (7 genes); Shewanella pealeana ATCC 700345 (7 genes); Shewanella sediminis HAW-EB3 (6 genes); Shewanella halifaxensis HAW-EB4 (7 genes)
Most common sites: TAATGGTCAGACCTGTT, CTCTGGTATGATCAGTG, AACTGGCCAGACCTGTT, ATCTGGTCGGACTTGTT, CACAGGTCTGACCACAA, ATCTGGCCAGACCATTC

Regulated gene orthologs, most conserved first:
- fadI (FadI component of anaerobic fatty acid oxidation complex): 16 of 16 genomes (Shewmr4_1407, Shewmr7_1472, Shewana3_1460, SO_3089, swp_3140, Sden_1529, Sfri_2677, Sputcn32_2460, Shew_2426, Sbal_2761, Sama_2168, Sputw3181_1548, Swoo_3027, Spea_2599, Ssed_1628, Shal_2671)
- fadJ (FadJ component of anaerobic fatty acid oxidation complex): 16 of 16 genomes (Shewmr4_1408, Shewmr7_1473, Shewana3_1461, SO_3088, swp_3139, Sden_1530, Sfri_2676, Sputcn32_2459, Shew_2425, Sbal_2760, Sama_2167, Sputw3181_1549, Swoo_3026, Spea_2598, Ssed_1629, Shal_2670)
- fadL (Long-chain fatty acid transport protein): 16 of 16 genomes (Shewmr4_1397, Shewmr7_1462, Shewana3_1450, SO_3099, swp_3153, Sden_1414, Sfri_2687, Sputcn32_2470, Shew_2436, Sbal_2771, Sama_2178, Sputw3181_1538, Swoo_3037, Spea_2609, Ssed_1618, Shal_2681)
- SO0572 (Enoyl-CoA hydratase (EC 4.2.1.17)): 16 of 16 genomes (Shewmr4_0573, Shewmr7_3457, Shewana3_0572, SO0572, swp_0563, Sden_0534, Sfri_3510, Sputcn32_3304, Shew_0454, Sbal_0533, Sama_3135, Sputw3181_0637, Swoo_4327, Spea_3709, Ssed_0623, Shal_3794)
- fadR (Transcriptional regulator for fatty acid degradation FadR, GntR family): 16 of 16 genomes (Shewmr4_1568, Shewmr7_1643, Shewana3_1635, SO2885, swp_2785, Sden_1635, Sfri_1743, Sputcn32_1683, Shew_2174, Sbal_1778, Sama_1924, Sputw3181_2342, Swoo_2689, Spea_2438, Ssed_2512, Shal_1842)
- fadE (Acyl-CoA dehydrogenase, short-chain specific (EC 1.3.99.2)): 16 of 16 genomes (Shewmr4_2146, Shewmr7_2223, Shewana3_2323, SO2536, swp_2312, Sden_1764, Sfri_1869, Sputcn32_1791, Shew_2108, Sbal_2306, Sama_1870, Sputw3181_2234, Swoo_2604, Spea_2393, Ssed_1999, Shal_1890)
- SO4716 (Acetyltransferase, GNAT family): 13 of 16 genomes (Shewmr4_3871, Shewmr7_3964, Shewana3_4074, SO_4716, swp_4975, Sputcn32_3876, Shew_3680, Sbal_0085, Sama_0127, Sputw3181_0077, Swoo_0090, Spea_4091, Shal_0152)

Regulog: FadR - Shewanellaceae
Biological process: Fatty acid degradation
Effector: Palmitoyl-CoA; Oleoyl-CoA
Regulator family: GntR/Others
